Caption: Proposed catalytic cycle of outer-sphere dissociative pathway for asymmetric hydrogenation of 13 (CN group omitted).
Paper: Sequential C–H Arylation and Enantioselective Hydrogenation Enables Ideal Asymmetric Entry to the Indenopiperidine Core of an 11β-HSD-1 Inhibitor. Xudong Wei, et al. J Am Chem Soc. ;138(47):15473-15481. PMC5243942, F6
Pathway figure: Proposed catalytic cycle of outer-sphere dissociative pathway for asymmetric hydrogenation of 13 (CN group omitted)
